MNXR100618: Exchange reaction for 3-hydroxyhexadecanoyl carnitine

Reaction: 3-hydroxyhexadecanoylcarnitine (MNXM727450) [side 1] = 3-hydroxyhexadecanoylcarnitine (MNXM727450) [side 2]
Mass and charge balanced. Transport between compartments.
Compounds:
- 3-hydroxyhexadecanoylcarnitine (MNXM727450; biggM:3hexdcrn), C23H45NO5, charge 0, SMILES CCCCCCCCCCCCCC(O)CC(=O)O[C@@H](CCC(=O)[O-])[N+](C)(C)C

The same reaction in each source database:
- BiGG EX_3hexdcrn_e (Exchange reaction for 3-hydroxyhexadecanoyl carnitine): 3-hydroxyhexadecanoylcarnitine [model boundary] = 3-hydroxyhexadecanoylcarnitine [extracellular]
- BiGG HEXDCRNe (Transport of 3-hydroxyhexadecanoyl carnitine into extra cellular space): 3-hydroxyhexadecanoylcarnitine [extracellular] = 3-hydroxyhexadecanoylcarnitine [cytosol]
- VMH 3HEXDCRNtr: 3-hydroxyhexadecanoylcarnitine [extracellular] => 3-hydroxyhexadecanoylcarnitine [cytosol]
- VMH HEXDCRNe: 3-hydroxyhexadecanoylcarnitine [cytosol] => 3-hydroxyhexadecanoylcarnitine [extracellular]
